Relations of Homo sapiens DGKK in Comparative Toxicogenomics Database, through Pathway Commons
Pathway Commons computed the links between genes from records about chemicals. Many just mean that two genes share a chemical or a treatment in the cited papers.

DGKK has its expression controlled by NOG [PMID 27188386].
DGKK is affected by 4,4'-sulfonyldiphenol [PMID 31601247]; CGP 52608 [PMID 28238834]; FR900359 [PMID 37730182]; aflatoxin B1 [PMID 27153756, 30157460]; benzo[a]pyrene [PMID 27901495]; bisphenol A [PMID 30903817]; caffeine [PMID 35688186]; dorsomorphin [PMID 27188386]; entinostat [PMID 26272509, 27188386]; nitrogen dioxide [PMID 27206323]; ozone [PMID 27206323]; sunitinib [PMID 31533062]; urethane [PMID 28818685]; valproic acid [PMID 26272509, 27188386, 28001369].
DGKK is in a complex with RORA.